A compound

## Reactions
  Polyvinyl alcohol + Oxygen <=> this compound + Hydrogen peroxide (R03135, EC 1.1.3.30)
  Polyvinyl alcohol + Ferricytochrome c <=> this compound + Ferrocytochrome c + H+ (R03136, EC 1.1.2.6)

This compound is Oxidized polyvinyl alcohol.
KEGG compound C01166

## Comment
  Polyvinyl alcohol

## Cross-references
  PubChem: 4393
  ChEBI: 16571
